Curated chemical-gene interactions, Comparative Toxicogenomics Database
Organism: Homo sapiens

Interactions in context:
- [Silver analog co-treated with the compound] results in increased cleavage of CASP3 protein (PMID 26028148)
- [Silver analog co-treated with the compound] results in increased expression of GADD45A mRNA (PMID 26028148)
- [Silver analog co-treated with the compound] results in increased expression of H2AX protein (PMID 26028148)

Effects on cell and tissue processes:
- [Silver analog co-treated with the compound] results in increased apoptotic DNA fragmentation, in Fibroblasts, Cell Line (PMID 26028148)
- [Silver analog co-treated with the compound] results in decreased cell population proliferation, in Fibroblasts, Cell Line (PMID 26028148)
- [Silver analog co-treated with the compound] results in decreased cell population proliferation, in Lung, Cell Line, Tumor (PMID 26028148)
- [[Taurine binds to Zinc] which co-treated with the compound] inhibits the reaction [Biological Products results in increased positive regulation of cell death], in Hepatocytes, Cell Line (PMID 27501764)

Compound: poly(N-vinylpyrrolidine) (MeSH C505150)
